Curated chemical-gene interactions, Comparative Toxicogenomics Database
Organism: Mus musculus

Interactions in context:
- the compound inhibits the reaction [lipopolysaccharide, E. coli O26-B6 results in increased expression of IL6 protein] (PMID 11123379)
- the compound inhibits the reaction [lipopolysaccharide, E. coli O26-B6 results in increased expression of TNF protein] (PMID 11123379)

Effects on cell and tissue processes:
- the compound inhibits the reaction [1-Methyl-4-phenyl-1,2,3,6-tetrahydropyridine results in increased positive regulation of neuron death], in Substantia Nigra, Dopaminergic Neurons (PMID 31381935)
- the compound inhibits the reaction [Lipopolysaccharides results in increased prostaglandin biosynthetic process], in Macrophages, Cell Line (PMID 21341175)

Compound: luteolin-7-glucoside (MeSH C066408)
